Drug: Ibafloxacin (USAN/INN)
KEGG drug D04485

Properties:
Formula: C15H14FNO3
Exact mass: 275.0958
Mol weight: 275.27

Efficacy:
Antibacterial

Targets:
DNA gyrase

Interactions:
Drug interaction

Class:
Antibacterial
DG01550  Quinolone
DG01549  Fluoroquinolone

Classification:
Drug groups > Antibacterial > DG01550  Quinolone > DG01549  Fluoroquinolone
Antimicrobials > Antibacterials > Nucleic acid synthesis inhibitor > Fluoroquinolone

Comment:
Fluoroquinolones

Cross-references:
CAS: 91618-36-9
PubChem: 47206333
LigandBox: D04485
NIKKAJI: J363.569D
